Interplay between the HD-Zip III protein PHB and CKs in the regulation of root meristem size
Multiple Links between HD-Zip Proteins and Hormone Networks. Giovanna Sessa, et al. Int J Mol Sci. 2018 Dec;19(12):4047. PMC6320839, F3

Interplay between the HD-Zip III protein PHB and CKs in the regulation of root meristem size. DIC image of the Arabidopsis root tip with different developmental zones indicated, stem cell niche (SCN), proximal meristem (PM), transition zone (TZ), and elongation and differentiation zone (EDZ), together with a schematic representation of the molecular interactions involved in the determination of RAM size. PHB induces CK biosynthesis in the PM of the root; cytokinin is delivered to the transition zone where activates ARABIDOPSIS RESPONSE REGULATOR (ARR) 1. ARR1 represses the expression of PHB at the TZ, thus restricting PHB expression to the distal part of the PM. Remarkably, ARR1 also represses the transcription of MIR165A []. In addition, ARR1 induces the expression of SHY2, a CK primary target necessary and sufficient to promote cell differentiation at the TZ. White arrowhead indicates the TZ of the cortex tissue, placed at the boundary between the last meristematic cell and the first differentiating cell []. A color code has been used to indicate different pathways: CK pathway, red; IAA pathway, green; PHB/miR165, blue. Scale bar, 20 μm.
